Organism: Staphylococcus aureus (strain JH1)

Member: Processive diacylglycerol beta-glucosyltransferase, gene ugtP (SaurJH1_1034), UniProt A6U0C2, EC 2.4.1.315
  a 1,2-diacyl-3-O-(beta-D-glucopyranosyl)-sn-glycerol + UDP-alpha-D-glucose = a 1,2-diacyl-3-O-(beta-D-Glc-(1->6)-beta-D-Glc)-sn-glycerol + UDP + H(+) [RHEA:39031]
  a 1,2-diacyl-sn-glycerol + UDP-alpha-D-glucose = a 1,2-diacyl-3-O-(beta-D-glucopyranosyl)-sn-glycerol + UDP + H(+) [RHEA:17285]
  Location: Cell membrane
  Evidence for the pathway: by sequence model

Pathway: diglucosyl-diacylglycerol biosynthesis (glycolipid metabolism) in Staphylococcus aureus (strain JH1).
